MNXR156496: Very long O-antigen group O:30 export

Reaction: Periplasmic lipopolysaccharide group O:30 with a very long O antigen polysaccharide [side 1] = Periplasmic lipopolysaccharide group O:30 with a very long O antigen polysaccharide [side 2]
Mass and charge balanced. Transport between compartments.
Compounds:
- Periplasmic lipopolysaccharide group O:30 with a very long O antigen polysaccharide (MNXM1092110; biggM:LPS30_VL)

The same reaction in each source database:
- BiGG EX_LPS30_VL_e (Very long O-antigen group O:30 export): Periplasmic lipopolysaccharide group O:30 with a very long O antigen polysaccharide [model boundary] = Periplasmic lipopolysaccharide group O:30 with a very long O antigen polysaccharide [extracellular]
- BiGG LPS30TVL (Very long O-antigen group O:30 periplasmic translocase via ABC transporter): Periplasmic lipopolysaccharide group O:30 with a very long O antigen polysaccharide [extracellular] = Periplasmic lipopolysaccharide group O:30 with a very long O antigen polysaccharide [periplasm]
